Reaction: diphosphate + geranylgeranyl bacteriochlorophyllide a = H(+) + bacteriochlorophyllide a + (2E,6E,10E)-geranylgeranyl diphosphate
Mass and charge balanced.
Compounds:
- diphosphate (MNXM11; chebi:33019), HO7P2, charge -3, SMILES [H]OP(=O)([O-])OP(=O)([O-])[O-]
- geranylgeranyl bacteriochlorophyllide a (MNXM731879; metacycM:CPD-9088), C55H67MgN4O6, charge -1, SMILES CC[C@H]1C2=N3C(=CC4=C(C(C)=O)C(C)=C5C=C6[C@@H](C)[C@H](CCC(=O)OC/C=C(\C)CC/C=C(\C)CC/C=C(\C)CCC=C(C)C)C7=N6~[Mg]~3(N54)N3C(=C2)C(C)=C2C(=O)[C-](C(=O)OC)C7=C23)[C@@H]1C
- H(+) (MNXM1; mnx:PROTON), H, charge 1, SMILES [H+]
- bacteriochlorophyllide a (MNXM726545; metacycM:CPD-9066), C35H34MgN4O6, charge -2, SMILES CC[C@H]1C2=N3C(=CC4=C(C(C)=O)C(C)=C5C=C6[C@@H](C)[C@H](CCC(=O)[O-])C7=N6~[Mg]~3(N54)N3C(=C2)C(C)=C2C(=O)[C-](C(=O)OC)C7=C23)[C@@H]1C
- (2E,6E,10E)-geranylgeranyl diphosphate (MNXM728266; chebi:58756), C20H33O7P2, charge -3, SMILES CC(C)=CCC/C(C)=C/CC/C(C)=C/CC/C(C)=C/COP(=O)([O-])OP(=O)([O-])[O-]

The same reaction in each source database:
- MetaCyc: bacteriochlorophyllide a + geranylgeranyl diphosphate + H+ => geranylgeranyl bacteriochlorophyllide a + diphosphate

Names: bacteriochlorophyll a synthase
EC numbers: 2.5.1.133 (bacteriochlorophyll a synthase)
Source identifiers: MetaCyc RXN-8788
MetaNetX MNXR151074
